# Globoside Gb3Cer (d18:1(4E))

SwissLipids class SLM:000000955.
Abbreviation: Gb3(d18:1(4E))
Synonyms: alpha-D-galactosyl-(1->4)-beta-D-galactosyl-(1->4)-beta-D-glucosyl-(1<->1')-N-acyl-sphing-4-enine | alpha-D-galactosyl-(1->4)-beta-D-galactosyl-(1->4)-beta-D-glucosyl-(1<->1')-N-ceramide | Ganglioside Gb3 (d18:1(4E))
Parent class: Globoside Gb3Cer
Formula: C37H66NO18R
SMILES: CCCCCCCCCCCCC\C=C\[C@@H](O)[C@H](CO[C@@H]1O[C@H](CO)[C@@H](O[C@@H]2O[C@H](CO)[C@H](O[C@H]3O[C@H](CO)[C@H](O)[C@H](O)[C@H]3O)[C@H](O)[C@H]2O)[C@H](O)[C@H]1O)NC([*])=O
ChEBI: CHEBI:18313
Lipid structures in the class: 85
PMIDs: 10748143, 10838196, 10854428, 10993897, 8804427